Pathway: acetyl-CoA biosynthesis
Organism: Mycoplasma capricolum subsp. capricolum (strain California kid / ATCC 27343 / NCTC 10154)

Class: Metabolic intermediate biosynthesis

Sub-pathway: acetyl-CoA from acetate
Step 1 of 2: Acetate kinase, gene ackA (MCAP_0230), UniProt Q49113, EC 2.7.2.1
  acetate + ATP = acetyl phosphate + ADP [RHEA:11352]
  Cofactors: Mg(2+), Mn(2+)
  Location: Cytoplasm
  Evidence for the pathway: by sequence model
Step 2 of 2: Phosphate acetyltransferase, gene pta (MCAP_0229), UniProt Q49112, EC 2.3.1.8
  acetyl-CoA + phosphate = acetyl phosphate + CoA [RHEA:19521]
  Location: Cytoplasm
